A glycan

Properties
Mass: 1703.5 (Asn)
Composition: (GlcNAc)2 (Man)8 (Asn)1

The glycan described above: (GlcNAc)2 (Man)8 (Asn)1
KEGG glycan G04485

Cross-references
CCSD
GlyTouCan: G04792UK
JCGGDB: JCGG-STR029170
